HutC regulon
Rhizobium etli CFN 42, RegPrecise 3

Biological process: Histidine utilization
Effector: cis-Urocanic acid
Regulator family: GntR/Others
Regulator locus tag: RHE_PE00076, RHE_PE00075
Regulog: HutC - Rhizobiales
Regulator type: Transcription factor
Regulation mode: repressor
Size: 7 genes in 2 operons
Method: comparative genomics reconstruction; positions are relative to the first gene's start codon

Regulated operons:
- hutF-hutC. Site: AACATGTATATACATAAT at -96 (score 5.6). Genes: hutF (RHE_PE00074): Formiminoglutamic iminohydrolase (EC 3.5.3.13); hutC (RHE_PE00075): Histidine utilization repressor, GntR family.
- hutI-hutH-hutG-hutU-hutD. Site: ATTATGTATATACATGTT at -44 (score 5.6). Genes: hutI (RHE_PE00073): Imidazolonepropionase (EC 3.5.2.7); hutH (RHE_PE00072): Histidine ammonia-lyase (EC 4.3.1.3); hutG (RHE_PE00071): N-formylglutamate deformylase (EC 3.5.1.68); hutU (RHE_PE00070): Urocanate hydratase (EC 4.2.1.49); hutD (RHE_PE00069): Conserved hypothetical protein related to histidine degradation.
